MNXR182482: RXNQT-4197.c

Reaction: 1-nonacosanol (MNXM32895) = nonacosane (MNXM725070)
Not balanced or not checked.
Compounds:
- 1-nonacosanol (MNXM32895; metacycM:CPD-8517), C29H60O, charge 0, SMILES CCCCCCCCCCCCCCCCCCCCCCCCCCCCCO
- nonacosane (MNXM725070; chebi:7613), C29H60, charge 0, SMILES CCCCCCCCCCCCCCCCCCCCCCCCCCCCC

The same reaction in each source database:
- ModelSEED rxn37834 (RXNQT-4197.c): Nonacosane = 1-nonacosanol
